Organism: Homo sapiens

Regulation collected from pathway and interaction resources:
Signalling regulators without a cited paper, each activates [this gene product]: ARRB1, CCR5, CMKLR2, JAG1, RHO, STX1A [Wang]
Signalling regulators without a cited paper, each inhibits [this gene product]: PITX2, TPT1 [Wang]
Binding partners, no direction known: APP [HINT, InnateDB; PMID 21244100, 21832049]

Intercellular roles and location: intracellular, transmembrane

Target: GTPBP1
Identifier: O00178
Protein name: GTP-binding protein 1